Possible Homo sapiens genes, matched automatically to the figure's text: STAT2, CD36, LDLR, VEGFC, MMP9, TWIST1, HMGCR, CPT2, ACSS2, PLA2G2A, EGFR, FASN, SCD, SQLE, NPC1, NPC2, ACAT1, ACAT2, ABCA1

Caption: Changes in lipid metabolism and related signaling pathways in cancer. Lipid metabolism in cancer includes the uptake and conversion of FAs and cholesterol. FA transporters are overexpressed in cancer. FAs that are consumed in large quantities undergo FAO by the key enzymes ACSLs and CPT1/2, providing a large amount of nutrients for the invasion, proliferation and chemotherapy resistance of cancer cells. Endogenous acetate and acetyl-CoA can also be converted to fatty acids under different conditions. Cholesterol metabolism mainly involves endogenous lipid synthesis, exogenous lipid uptake, exocytosis, and esterification, ultimately providing steroids and bile acids for cancer cell metabolism. FAs, fatty acids; FAO, fatty acid oxidation; ACSLs, acyl-CoA synthetase long-chains; CTP1/2, carnitine palmitoyltransferase 1/2; ACSS2, acyl-CoA synthetase short chain family member 2; ACC, acetyl-CoA carboxylase; FASN, fatty acid synthase; SCD, stearoyl-CoA desaturase; STARD, StAR related lipid transfer domain; HMGCR, HMG-CoA reductase; SQLE, squalene epoxidase; ACAT1/2, acetyl-CoA acetyltransferase 1/2
Paper: Metabolic reprogramming in cancer: signaling pathways and therapeutic targets. Shi Dong, et al. Mol Cancer. 2026;25(NA). PMC12967016, F3
Pathway figure: Changes in lipid metabolism and related signaling pathways in cancer
